Organism: Mycobacterium tuberculosis (strain ATCC 25618 / H37Rv)

Sub-pathway: L-serine from 3-phospho-D-glycerate
Step 1 of 3: D-3-phosphoglycerate dehydrogenase, gene serA (Rv2996c), UniProt P9WNX3, EC 1.1.1.95, 1.1.1.399
  (2R)-3-phosphoglycerate + NAD(+) = 3-phosphooxypyruvate + NADH + H(+) [RHEA:12641]
  (R)-2-hydroxyglutarate + NAD(+) = 2-oxoglutarate + NADH + H(+) [RHEA:49612]
  Function: Catalyzes the reversible oxidation of 3-phospho-D-glycerate to 3-phosphonooxypyruvate, the first step of the phosphorylated L-serine biosynthesis pathway. Also catalyzes the reversible oxidation of 2-hydroxyglutarate to 2-oxoglutarate.
Step 2 of 3: Phosphoserine aminotransferase, gene serC (Rv0884c), UniProt P9WQ73, EC 2.6.1.52
  O-phospho-L-serine + 2-oxoglutarate = 3-phosphooxypyruvate + L-glutamate [RHEA:14329]
  4-(phosphooxy)-L-threonine + 2-oxoglutarate = (R)-3-hydroxy-2-oxo-4-phosphooxybutanoate + L-glutamate [RHEA:16573]
  Cofactors: pyridoxal 5'-phosphate
  Location: Cytoplasm
  Function: Catalyzes the reversible conversion of 3-phosphohydroxypyruvate to phosphoserine and of 3-hydroxy-2-oxo-4-phosphonooxybutanoate to phosphohydroxythreonine.
Step 3 of 3: Phosphoserine phosphatase SerB2, gene serB2 (Rv3042c), UniProt O53289, EC 3.1.3.3, 3.1.3.16
  O-phospho-L-serine + H2O = L-serine + phosphate [RHEA:21208] PMID:25037224, PMID:25521849
  O-phospho-D-serine + H2O = D-serine + phosphate [RHEA:24873] PMID:25037224, PMID:25521849
  O-phospho-L-seryl-[protein] + H2O = L-seryl-[protein] + phosphate [RHEA:20629] PMID:26984196
  O-phospho-L-threonyl-[protein] + H2O = L-threonyl-[protein] + phosphate [RHEA:47004] PMID:26984196
  Cofactors: Mg(2+), Mn(2+)
  Regulation: Clofazimine, a drug being evaluated for XDR and MDR tuberculosis, inhibits SerB2 phosphatase activity and reverses the various functional effects described above and interactions with host proteins (PubMed:26984196). Is inhibited by known PSP inhibitors such as chlorpromazine, DL-AP3 and sodium orthovanadate, but not by okadaic acid (PubMed:25037224, PubMed:25521849). By binding to the ACT domains, amino-acids have various effects on enzyme activity: L-serine and L-glycine act as inhibitors, whereas L-lysine, L-tyrosine and L-phenylalanine are activators (PubMed:25521849). High throughput screen has been performed to identify specific PSP inhibitors with activity against intracellular bacteria; the two best hits identified in this screen, clorobiocin and rosaniline, are bactericidal and kill bacteria in infected macrophages in a dose-dependent manner (PubMed:25037224).
  Location: Secreted. Host cytoplasm, host cytosol
  Evidence for the pathway: curator inference (PMID:25037224)

Pathway: L-serine biosynthesis (amino-acid biosynthesis) in Mycobacterium tuberculosis (strain ATCC 25618 / H37Rv).
